# Inhbe
Organism: Mus musculus
Protein name: Inhibin beta E chain

Receptors in cell-cell communication lists:
Acvr2a (Activin receptor type-2A): listed by Cain 2020, CellTalkDB, ConnectomeDB2025, NicheNet v1, OmniPath ligrecextra, Skelly 2018; stimulation; PMID 22710174, 9748228
Acvr1 (Activin receptor type-1): listed by Cain 2020, ConnectomeDB2025, NicheNet v1, OmniPath ligrecextra, Skelly 2018; inferred from the human pair; stimulation; PMID 8006002
Acvr1b (Activin receptor type-1B): listed by Cain 2020, ConnectomeDB2025, NicheNet v1, OmniPath ligrecextra, Skelly 2018; stimulation; PMID 9748228
Acvr2b (Activin receptor type-2B): listed by CellTalkDB, ConnectomeDB2025, NicheNet v1, OmniPath ligrecextra; stimulation; PMID 22710174, 9748228
Eng (Endoglin): listed by Cain 2020, OmniPath ligrecextra, Skelly 2018
Acvr1b+Acvr2a: listed by CellChatDB v2, LIANA mouse consensus; ACTIVIN signalling; secreted signaling; KEGG: mmu04350
Acvr1b+Acvr2b: listed by CellChatDB v2, LIANA mouse consensus; ACTIVIN signalling; secreted signaling; KEGG: mmu04350
Acvr1c+Acvr2a: listed by CellChatDB v2, LIANA mouse consensus; ACTIVIN signalling; secreted signaling; KEGG: mmu04350
Acvr1c+Acvr2b: listed by CellChatDB v2, LIANA mouse consensus; ACTIVIN signalling; secreted signaling; KEGG: mmu04350
Acvr1c (Activin receptor type-1C): listed by ConnectomeDB2025; PMID 37523551, 38533769
Adipor1 (Adiponectin receptor protein 1): listed by Yuzwa 2016
Amhr2 (Anti-Muellerian hormone type-2 receptor): listed by Yuzwa 2016
Gdf1 (Embryonic growth/differentiation factor 1): listed by OmniPath ligrecextra; inhibition
Gdf3 (Growth/differentiation factor 3): listed by OmniPath ligrecextra; inhibition
Nodal (Nodal): listed by OmniPath ligrecextra; inhibition
Q91YU7: listed by OmniPath ligrecextra; inhibition
Tgfb1 (Transforming growth factor beta-1 proprotein): listed by OmniPath ligrecextra; inhibition
Tgfb2 (Transforming growth factor beta-2 proprotein): listed by OmniPath ligrecextra; inhibition